Benzoate degradation
KEGG reference pathway map00362
Class: Metabolism > Xenobiotics biodegradation and metabolism

## Benzoate degradation, cyclohexanecarboxylic acid =>pimeloyl-CoA (module M00540)
1) Cyclohexane-1-carboxylate => Cyclohexane-1-carbonyl-CoA. Reaction R05620: Cyclohexane-1-carboxylate + CoA + ATP <=> Cyclohexane-1-carbonyl-CoA + AMP + Diphosphate [EC 6.2.1.-]. Catalysed by cyclohexanecarboxylate-CoA ligase (aliA, K04116).
2) Cyclohexane-1-carbonyl-CoA => Cyclohex-1-ene-1-carbonyl-CoA. Reaction R05619: Cyclohexane-1-carbonyl-CoA + Acceptor <=> Cyclohex-1-ene-1-carbonyl-CoA + Reduced acceptor [EC 1.3.-.-]. Catalysed by cyclohexanecarboxyl-CoA dehydrogenase (aliB, K04117).
3) Cyclohex-1-ene-1-carbonyl-CoA => 2-Hydroxycyclohexane-1-carbonyl-CoA. Reaction R05600: Cyclohex-1-ene-1-carbonyl-CoA + H2O <=> 2-Hydroxycyclohexane-1-carbonyl-CoA [EC 4.2.1.-]. Catalysed by cyclohex-1-ene-1-carboxyl-CoA hydratase (badK, K07534).
4) 2-Hydroxycyclohexane-1-carbonyl-CoA => 2-Oxocyclohexane-1-carbonyl-CoA. Reaction R05582: 2-Hydroxycyclohexane-1-carbonyl-CoA + NAD+ <=> 2-Oxocyclohexane-1-carbonyl-CoA + NADH + H+ [EC 1.1.1.-]. Catalysed by 2-hydroxycyclohexanecarboxyl-CoA dehydrogenase (badH, K07535).
5) 2-Oxocyclohexane-1-carbonyl-CoA => Pimeloyl-CoA. Reaction R05592: 2-Oxocyclohexane-1-carbonyl-CoA + H2O <=> Pimeloyl-CoA [EC 3.1.2.-]. Catalysed by 2-ketocyclohexanecarboxyl-CoA hydrolase (badI, K07536).

## Benzoyl-CoA degradation, benzoyl-CoA => 3-hydroxypimeloyl-CoA (module M00541)
1) Benzoyl-CoA => Cyclohexa-1,5-diene-1-carbonyl-CoA. Reaction R02451: Benzoyl-CoA + Reduced ferredoxin + 2 ATP + 2 H2O <=> Cyclohexa-1,5-diene-1-carbonyl-CoA + Oxidized ferredoxin + 2 Orthophosphate + 2 ADP [EC 1.3.7.8]. Catalysed by benzoyl-CoA reductase subunit C (bcrC, badD, K04112); benzoyl-CoA reductase subunit B (bcrB, badE, K04113); benzoyl-CoA reductase subunit A (bcrA, badF, K04114); benzoyl-CoA reductase subunit D (bcrD, badG, K04115). Alternatively: Reaction R10961: Benzoyl-CoA + Reduced acceptor <=> Cyclohexa-1,5-diene-1-carbonyl-CoA + Acceptor [EC 1.3.-.-]. Catalysed by benzoyl-CoA reductase subunit BamB (bamB, K19515); benzoyl-CoA reductase subunit BamC (bamC, K19516).
2) Cyclohexa-1,5-diene-1-carbonyl-CoA <=> 6-Hydroxycyclohex-1-ene-1-carbonyl-CoA. Reaction R05597: Cyclohexa-1,5-diene-1-carbonyl-CoA + H2O <=> 6-Hydroxycyclohex-1-ene-1-carbonyl-CoA [EC 4.2.1.100]. Catalysed by cyclohexa-1,5-dienecarbonyl-CoA hydratase (dch, K07537).
3) 6-Hydroxycyclohex-1-ene-1-carbonyl-CoA => 6-Oxocyclohex-1-ene-1-carbonyl-CoA. Reaction R05581: 6-Hydroxycyclohex-1-ene-1-carbonyl-CoA + NAD+ <=> 6-Oxocyclohex-1-ene-1-carbonyl-CoA + NADH + H+ [EC 1.1.1.368]. Catalysed by 6-hydroxycyclohex-1-ene-1-carbonyl-CoA dehydrogenase (had, K07538).
4) 6-Oxocyclohex-1-ene-1-carbonyl-CoA => 3-Hydroxypimeloyl-CoA. Reaction R05594: 6-Oxocyclohex-1-ene-1-carbonyl-CoA + 2 H2O <=> 3-Hydroxypimeloyl-CoA [EC 3.7.1.21]. Catalysed by 6-oxocyclohex-1-ene-carbonyl-CoA hydrolase (oah, K07539).

## Catechol ortho-cleavage, catechol => 3-oxoadipate (module M00568)
1) Catechol => cis,cis-Muconate. Reaction R00817: Catechol + Oxygen <=> cis,cis-Muconate [EC 1.13.11.1]. Catalysed by catechol 1,2-dioxygenase (catA, K03381).
2) Reaction R06989: cis,cis-Muconate <=> (S)-5-Oxo-2,5-dihydrofuran-2-acetate [EC 5.5.1.1]. Catalysed by muconate cycloisomerase (catB, K01856).
3) Reaction R06990: (S)-5-Oxo-2,5-dihydrofuran-2-acetate <=> 2-Oxo-2,3-dihydrofuran-5-acetate [EC 5.3.3.4]. Catalysed by muconolactone D-isomerase (catC, K03464).
4) 2-Oxo-2,3-dihydrofuran-5-acetate => 3-Oxoadipate. Reaction R02991: 2-Oxo-2,3-dihydrofuran-5-acetate + H2O <=> 3-Oxoadipate [EC 3.1.1.24]. Catalysed by 3-oxoadipate enol-lactonase (pcaD, K01055); 3-oxoadipate enol-lactonase / 4-carboxymuconolactone decarboxylase (pcaL, K14727).

## Benzene degradation, benzene => catechol (module M00548)
1) Benzene => Phenol. Reaction R10042: Benzene + Oxygen + NADH + H+ <=> Phenol + NAD+ + H2O [EC 1.14.13.244]. Catalysed by phenol/toluene 2-monooxygenase (NADH) P3/A3 (dmpN, poxD, K16242); phenol/toluene 2-monooxygenase (NADH) P1/A1 (dmpL, poxB, K16243); phenol/toluene 2-monooxygenase (NADH) P2/A2 (dmpM, poxC, K16244); phenol/toluene 2-monooxygenase (NADH) P4/A4 (dmpO, poxE, K16245); phenol/toluene 2-monooxygenase (NADH) P5/A5 (dmpP, poxF, K16246); phenol/toluene 2-monooxygenase (NADH) P0/A0 (dmpK, poxA, K16249).
2) Phenol => Catechol. Reaction R10043: Phenol + Oxygen + NADH + H+ <=> Catechol + NAD+ + H2O [EC 1.14.13.244]. Catalysed by phenol/toluene 2-monooxygenase (NADH) P3/A3 (dmpN, poxD, K16242); phenol/toluene 2-monooxygenase (NADH) P1/A1 (dmpL, poxB, K16243); phenol/toluene 2-monooxygenase (NADH) P2/A2 (dmpM, poxC, K16244); phenol/toluene 2-monooxygenase (NADH) P4/A4 (dmpO, poxE, K16245); phenol/toluene 2-monooxygenase (NADH) P5/A5 (dmpP, poxF, K16246); phenol/toluene 2-monooxygenase (NADH) P0/A0 (dmpK, poxA, K16249).

## Further reactions
* Cyclohexane-1-carboxylate => Cyclohexane-1-carbonyl-CoA. Reaction R13299: Succinyl-CoA + Cyclohexane-1-carboxylate <=> Succinate + Cyclohexane-1-carbonyl-CoA [EC 2.3.1.315]. Catalysed by succinyl-CoA:cyclohexane-1-carboxylate CoA transferase (K27540).
* Cyclohexane-1-carbonyl-CoA <=> Cyclohex-1-ene-1-carbonyl-CoA. Reaction R10601: Cyclohexane-1-carbonyl-CoA + Electron-transferring flavoprotein <=> Cyclohex-1-ene-1-carbonyl-CoA + Reduced electron-transferring flavoprotein [EC 1.3.8.11]. Catalysed by cyclohexane-1-carbonyl-CoA dehydrogenase (K19067).
* Cyclohex-1-ene-1-carbonyl-CoA <=> Cyclohexa-1,5-diene-1-carbonyl-CoA. Reaction R09252: Cyclohex-1-ene-1-carbonyl-CoA + Electron-transferring flavoprotein <=> Cyclohexa-1,5-diene-1-carbonyl-CoA + Reduced electron-transferring flavoprotein [EC 1.3.8.10]. Catalysed by cyclohex-1-ene-1-carbonyl-CoA dehydrogenase (K19066).
* Reaction R05609: Cyclohexa-1,5-diene-1-carbonyl-CoA <=> Cyclohexa-2,5-diene-1-carbonyl-CoA.
* Reaction R05610: Cyclohexa-1,5-diene-1-carbonyl-CoA <=> Cyclohexa-1,4-diene-1-carbonyl-CoA.
* Cyclohexane-1-carboxylate => trans-4-Hydroxycyclohexanecarboxylate. Reaction R13327: Cyclohexane-1-carboxylate + 2 Reduced ferredoxin + Oxygen + 2 H+ <=> trans-4-Hydroxycyclohexanecarboxylate + 2 Oxidized ferredoxin + H2O [EC 1.14.15.40]. Catalysed by 3-phenylpropionate/trans-cinnamate dioxygenase ferredoxin reductase component (hcaD, K00529); ferredoxin, 2Fe-2S (fdx, K04755); cyclohexane-1-carboxylate 4-trans-hydroxylase (chcAa, K27672). Genes: E. coli hcaD, fdx.
* trans-4-Hydroxycyclohexanecarboxylate => 4-Oxocyclohexanecarboxylate. Reaction R04307: trans-4-Hydroxycyclohexanecarboxylate + NAD+ <=> 4-Oxocyclohexanecarboxylate + NADH + H+ [EC 1.1.1.226]. Catalysed by trans-4-hydroxycyclohexanecarboxylate dehydrogenase (chcB1, K27673).
* 4-Oxocyclohexanecarboxylate => 4-Oxocyclohex-2-ene-1-carboxylate. Reaction R13285: 4-Oxocyclohexanecarboxylate + Oxygen <=> 4-Oxocyclohex-2-ene-1-carboxylate + Hydrogen peroxide [EC 1.17.3.5]. Catalysed by 4-oxocyclohexanecarboxylate 2-dehydrogenase (chcC1, K27500).
* Reaction R13325: 4-Oxocyclohex-2-ene-1-carboxylate <=> 4-Oxocyclohex-2,5-dienecarboxylate. Catalysed by 4-oxocyclohex-2-ene-1-carboxylate desaturase (chcC2, K27674).
* Reaction R13326: 4-Oxocyclohex-2,5-dienecarboxylate <=> 4-Hydroxybenzoate. Non-enzymatic.
* 4-Hydroxybenzoate <=> 3,4-Dihydroxybenzoate. Reaction R01296: 4-Hydroxybenzoate + Oxygen + NADH + H+ <=> 3,4-Dihydroxybenzoate + NAD+ + H2O [EC 1.14.13.33]. Enzyme: 4-hydroxybenzoate 3-monooxygenase [NAD(P)H].
* 3,4-Dihydroxybenzoate <=> Catechol. Reaction R00822: 3,4-Dihydroxybenzoate <=> Catechol + CO2 [EC 4.1.1.63]. Enzyme: protocatechuate decarboxylase.
* Catechol => 2-Hydroxymuconate semialdehyde. Reaction R00816: Catechol + Oxygen <=> 2-Hydroxymuconate semialdehyde [EC 1.13.11.2]. Catalysed by catechol 2,3-dioxygenase (dmpB, xylE, K00446); catechol 2,3-dioxygenase (catE, K07104).
* 2-Hydroxymuconate semialdehyde => 2-Hydroxy-2,4-pentadienoate. Reaction R02604: 2-Hydroxy-2,4-pentadienoate + Formate <=> 2-Hydroxymuconate semialdehyde + H2O [EC 3.7.1.9]. Catalysed by 2-hydroxymuconate-semialdehyde hydrolase (dmpD, xylF, K10216).
* 2-Hydroxy-2,4-pentadienoate => 4-Hydroxy-2-oxopentanoate. Reaction R02601: 2-Hydroxy-2,4-pentadienoate + H2O <=> 4-Hydroxy-2-oxopentanoate [EC 4.2.1.80]. Catalysed by 2-keto-4-pentenoate hydratase (mhpD, K02554); 2-oxopent-4-enoate/cis-2-oxohex-4-enoate hydratase (bphH, xylJ, K18364). Genes: E. coli mhpD.
* 4-Hydroxy-2-oxopentanoate => Acetaldehyde + Pyruvate. Reaction R00750: Acetaldehyde + Pyruvate <=> 4-Hydroxy-2-oxopentanoate [EC 4.1.3.39]. Catalysed by 4-hydroxy 2-oxovalerate aldolase (mhpE, K01666); 4-hydroxy-2-oxovalerate/4-hydroxy-2-oxohexanoate aldolase (bphI, xylK, K18365). Genes: E. coli mhpE.
* Acetaldehyde <=> Acetyl-CoA. Reaction R00228: Acetaldehyde + CoA + NAD+ <=> Acetyl-CoA + NADH + H+ [EC 1.2.1.10]. Catalysed by acetaldehyde dehydrogenase (mhpF, K04073); acetaldehyde/propanal dehydrogenase (bphJ, xylQ, K18366). Genes: E. coli mhpF.
* 2-Hydroxymuconate semialdehyde => 2-Hydroxymuconate. Reaction R02762: 2-Hydroxymuconate semialdehyde + NAD+ + H2O <=> 2-Hydroxymuconate + NADH + H+ [EC 1.2.1.85]. Catalysed by aminomuconate-semialdehyde/2-hydroxymuconate-6-semialdehyde dehydrogenase (dmpC, xylG, K10217).
* Reaction R03966: 2-Hydroxymuconate <=> gamma-Oxalocrotonate [EC 5.3.2.6]. Catalysed by 4-oxalocrotonate tautomerase (praC, xylH, K01821). Genes: E. coli pptA.
* gamma-Oxalocrotonate => 2-Hydroxy-2,4-pentadienoate. Reaction R02602: gamma-Oxalocrotonate <=> 2-Hydroxy-2,4-pentadienoate + CO2 [EC 4.1.1.77]. Catalysed by 2-oxo-3-hexenedioate decarboxylase (dmpH, xylI, K01617).
* gamma-Oxalocrotonate => 4-Hydroxy-2-oxopentanoate. Reaction R04223: gamma-Oxalocrotonate + H2O <=> 4-Hydroxy-2-oxopentanoate + CO2 [EC 4.1.1.-].
* 3,4-Dihydroxybenzoate => Benzene-1,2,4-triol. Reaction R01629: 3,4-Dihydroxybenzoate + Oxygen + NADH + H+ <=> Benzene-1,2,4-triol + CO2 + NAD+ + H2O [EC 1.14.13.64, 1.13.11.-]. Enzyme: 4-hydroxybenzoate 1-hydroxylase.
* Benzene-1,2,4-triol => 3-Hydroxy-cis,cis-muconate. Reaction R04061: Benzene-1,2,4-triol + Oxygen <=> 3-Hydroxy-cis,cis-muconate [EC 1.13.11.37]. Catalysed by hydroxyquinol 1,2-dioxygenase (chqB, K04098).
* 3-Hydroxy-cis,cis-muconate => 2-Maleylacetate. Reaction R03892: 2-Maleylacetate <=> 3-Hydroxy-cis,cis-muconate.
* 2-Maleylacetate => 3-Oxoadipate. Reaction R02988: 3-Oxoadipate + NAD+ <=> 2-Maleylacetate + NADH + H+ [EC 1.3.1.32]. Catalysed by maleylacetate reductase (K00217).
* 3-Oxoadipate => 3-Oxoadipyl-CoA. Reaction R02990: Succinyl-CoA + 3-Oxoadipate <=> Succinate + 3-Oxoadipyl-CoA [EC 2.8.3.6]. Catalysed by 3-oxoadipate CoA-transferase, alpha subunit (pcaI, K01031); 3-oxoadipate CoA-transferase, beta subunit (pcaJ, K01032).
* 3-Oxoadipyl-CoA => Succinyl-CoA + Acetyl-CoA. Reaction R00829: Succinyl-CoA + Acetyl-CoA <=> CoA + 3-Oxoadipyl-CoA [EC 2.3.1.16, 2.3.1.174]. Catalysed by acetyl-CoA acyltransferase (fadA, fadI, K00632); 3-oxoadipyl-CoA thiolase (pcaF, K07823). Genes: E. coli fadI, fadA.
* 3-Oxoadipate => Succinyl-CoA. Reaction R13360: 3-Oxoadipate + Acetyl-CoA <=> Acetoacetate + Succinyl-CoA [EC 2.3.1.318]. Catalysed by 3-oxoadipate:acetyl-CoA acetyltransferase (K27848).
* 2-Maleylacetate => 3-Oxoadipate. Reaction R02989: 3-Oxoadipate + NADP+ <=> 2-Maleylacetate + NADPH + H+ [EC 1.3.1.32]. Catalysed by maleylacetate reductase (K00217).
* 3,4-Dihydroxybenzoate => Benzene-1,2,4-triol. Reaction R01630: 3,4-Dihydroxybenzoate + Oxygen + NADPH + H+ <=> Benzene-1,2,4-triol + CO2 + NADP+ + H2O [EC 1.14.13.64, 1.13.11.-]. Enzyme: 4-hydroxybenzoate 1-hydroxylase.
* 3,4-Dihydroxybenzoate => 3-Carboxy-cis,cis-muconate. Reaction R01631: 3,4-Dihydroxybenzoate + Oxygen <=> 3-Carboxy-cis,cis-muconate [EC 1.13.11.3]. Catalysed by protocatechuate 3,4-dioxygenase, alpha subunit (pcaG, K00448); protocatechuate 3,4-dioxygenase, beta subunit (pcaH, K00449).
* 3-Carboxy-cis,cis-muconate => 2-Carboxy-2,5-dihydro-5-oxofuran-2-acetate. Reaction R03307: 2-Carboxy-2,5-dihydro-5-oxofuran-2-acetate <=> 3-Carboxy-cis,cis-muconate [EC 5.5.1.2]. Catalysed by 3-carboxy-cis,cis-muconate cycloisomerase (pcaB, K01857).
* 2-Carboxy-2,5-dihydro-5-oxofuran-2-acetate <=> 2-Oxo-2,3-dihydrofuran-5-acetate. Reaction R03470: 2-Carboxy-2,5-dihydro-5-oxofuran-2-acetate <=> 2-Oxo-2,3-dihydrofuran-5-acetate + CO2 [EC 4.1.1.44]. Catalysed by 4-carboxymuconolactone decarboxylase (pcaC, K01607); 3-oxoadipate enol-lactonase / 4-carboxymuconolactone decarboxylase (pcaL, K14727).
* 3,4-Dihydroxybenzoate => 4-Carboxy-2-hydroxymuconate semialdehyde. Reaction R01632: 3,4-Dihydroxybenzoate + Oxygen <=> 4-Carboxy-2-hydroxymuconate semialdehyde [EC 1.13.11.8]. Catalysed by protocatechuate 4,5-dioxygenase, alpha chain (ligA, K04100); protocatechuate 4,5-dioxygenase, beta chain (ligB, K04101).
* 4-Carboxy-2-hydroxymuconate semialdehyde => 4-Methylene-2-oxoglutarate. Reaction R04488: 4-Carboxy-2-hydroxymuconate semialdehyde + H2O <=> 4-Methylene-2-oxoglutarate + Formate [EC 3.7.1.-].
* 4-Methylene-2-oxoglutarate => Parapyruvate. Reaction R05078: Parapyruvate <=> 4-Methylene-2-oxoglutarate + H2O [EC 4.2.1.-].
* Parapyruvate => Pyruvate. Reaction R00008: Parapyruvate <=> 2 Pyruvate [EC 4.1.3.17]. Catalysed by 4-hydroxy-4-methyl-2-oxoglutarate aldolase (ligK, galC, K10218).
* 4-Hydroxybenzoate => Hydroquinone. Reaction R01297: 4-Hydroxybenzoate + Oxygen + NADH + H+ <=> Hydroquinone + CO2 + NAD+ + H2O [EC 1.14.13.64]. Enzyme: 4-hydroxybenzoate 1-hydroxylase.
* 4-Hydroxybenzoate <=> 3,4-Dihydroxybenzoate. Reaction R01298: 4-Hydroxybenzoate + Oxygen + NADPH + H+ <=> 3,4-Dihydroxybenzoate + NADP+ + H2O [EC 1.14.13.2, 1.14.13.33]. Catalysed by p-hydroxybenzoate 3-monooxygenase (pobA, K00481).
* 4-Hydroxybenzoate => Hydroquinone. Reaction R01299: 4-Hydroxybenzoate + Oxygen + NADPH + H+ <=> Hydroquinone + CO2 + NADP+ + H2O [EC 1.14.13.64]. Enzyme: 4-hydroxybenzoate 1-hydroxylase.
* 4-Hydroxybenzoate => 4-Hydroxybenzoyl-CoA. Reaction R01300: ATP + 4-Hydroxybenzoate + CoA <=> AMP + Diphosphate + 4-Hydroxybenzoyl-CoA [EC 6.2.1.27]. Catalysed by 4-hydroxybenzoate-CoA ligase (hbaA, K04105); 3-hydroxybenzoate/4-hydroxybenzoate---CoA ligase (hcl, K20458).
* 4-Hydroxybenzoyl-CoA => 4-Hydroxybenzoate. Reaction R01301: 4-Hydroxybenzoyl-CoA + H2O <=> 4-Hydroxybenzoate + CoA [EC 3.1.2.23]. Catalysed by 4-hydroxybenzoyl-CoA thioesterase (K01075).
* 4-Hydroxybenzoyl-CoA => Benzoyl-CoA. Reaction R05316: 4-Hydroxybenzoyl-CoA + Reduced ferredoxin <=> Benzoyl-CoA + Oxidized ferredoxin + H2O [EC 1.1.7.1]. Catalysed by 4-hydroxybenzoyl-CoA reductase subunit gamma (hcrC, hbaB, K04107); 4-hydroxybenzoyl-CoA reductase subunit alpha (hcrA, hbaC, K04108); 4-hydroxybenzoyl-CoA reductase subunit beta (hcrB, hbaD, K04109).
* Benzoyl-CoA => 2,3-Epoxy-2,3-dihydrobenzoyl-CoA. Reaction R09555: Benzoyl-CoA + NADPH + H+ + Oxygen <=> 2,3-Epoxy-2,3-dihydrobenzoyl-CoA + NADP+ + H2O [EC 1.14.13.208]. Catalysed by benzoyl-CoA 2,3-epoxidase subunit A (boxA, K15511); benzoyl-CoA 2,3-epoxidase subunit B (boxB, K15512).
* 2,3-Epoxy-2,3-dihydrobenzoyl-CoA => 3,4-Didehydroadipyl-CoA semialdehyde. Reaction R09556: 2,3-Epoxy-2,3-dihydrobenzoyl-CoA + 2 H2O <=> 3,4-Didehydroadipyl-CoA semialdehyde + Formate [EC 4.1.2.44]. Catalysed by benzoyl-CoA-dihydrodiol lyase (boxC, K15513).
* 3,4-Didehydroadipyl-CoA semialdehyde => 3,4-Didehydroadipyl-CoA. Reaction R09554: 3,4-Didehydroadipyl-CoA semialdehyde + NADP+ + H2O <=> 3,4-Didehydroadipyl-CoA + NADPH + H+ [EC 1.2.1.77]. Catalysed by 3,4-dehydroadipyl-CoA semialdehyde dehydrogenase (boxD, K15514).
* Reaction R11769: 3,4-Didehydroadipyl-CoA <=> 5-Carboxy-2-pentenoyl-CoA.
* Pimeloyl-CoA => 6-Carboxyhex-2-enoyl-CoA. Reaction R05311: Pimeloyl-CoA + NAD+ <=> 6-Carboxyhex-2-enoyl-CoA + NADH + H+ [EC 1.3.1.62]. Catalysed by pimeloyl-CoA dehydrogenase large subunit (pimC, K04118); pimeloyl-CoA dehydrogenase small subunit (pimD, K28556).
* 6-Carboxyhex-2-enoyl-CoA => 3-Hydroxypimeloyl-CoA. Reaction R05601: 6-Carboxyhex-2-enoyl-CoA + H2O <=> 3-Hydroxypimeloyl-CoA [EC 4.2.1.-].
* 3-Hydroxypimeloyl-CoA => 3-Oxopimeloyl-CoA. Reaction R05305: 3-Hydroxypimeloyl-CoA + NAD+ <=> 3-Oxopimeloyl-CoA + NADH + H+ [EC 1.1.1.259, 1.1.1.35]. Catalysed by 3-hydroxyacyl-CoA dehydrogenase / enoyl-CoA hydratase / 3-hydroxybutyryl-CoA epimerase (fadJ, K01782); 3-hydroxyacyl-CoA dehydrogenase / enoyl-CoA hydratase / 3-hydroxybutyryl-CoA epimerase / enoyl-CoA isomerase (fadB, K01825); 3-hydroxyacyl-CoA dehydrogenase (fadN, K07516). Genes: E. coli fadJ, fadB.
* 3-Oxopimeloyl-CoA => Glutaryl-CoA. Reaction R05586: 3-Oxopimeloyl-CoA + CoA <=> Glutaryl-CoA + Acetyl-CoA [EC 2.3.1.16]. Catalysed by acetyl-CoA acyltransferase (fadA, fadI, K00632). Genes: E. coli fadI, fadA.
* Glutaryl-CoA => Crotonoyl-CoA. Reaction R02488: Glutaryl-CoA + Electron-transferring flavoprotein <=> Crotonoyl-CoA + Reduced electron-transferring flavoprotein + CO2 [EC 1.3.8.6]. Catalysed by glutaryl-CoA dehydrogenase (GCDH, gcdH, K00252). Genes: human GCDH.
* Crotonoyl-CoA => (S)-3-Hydroxybutanoyl-CoA. Reaction R03026: (S)-3-Hydroxybutanoyl-CoA <=> Crotonoyl-CoA + H2O [EC 4.2.1.150, 4.2.1.17]. Catalysed by enoyl-CoA hydratase (paaF, echA, K01692); 3-hydroxyacyl-CoA dehydrogenase / enoyl-CoA hydratase / 3-hydroxybutyryl-CoA epimerase (fadJ, K01782); 3-hydroxyacyl-CoA dehydrogenase / enoyl-CoA hydratase / 3-hydroxybutyryl-CoA epimerase / enoyl-CoA isomerase (fadB, K01825); enoyl-CoA hydratase (fadB, K13767). Genes: Arabidopsis ECHIA; E. coli paaF, fadJ, fadB.
* (S)-3-Hydroxybutanoyl-CoA => Acetoacetyl-CoA. Reaction R01976: (S)-3-Hydroxybutanoyl-CoA + NADP+ <=> Acetoacetyl-CoA + NADPH + H+ [EC 1.1.1.157]. Catalysed by 3-hydroxybutyryl-CoA dehydrogenase (paaH, hbd, K00074). Genes: Arabidopsis AT3G15290; E. coli paaH.
* Acetoacetyl-CoA => Acetyl-CoA. Reaction R00238: 2 Acetyl-CoA <=> CoA + Acetoacetyl-CoA [EC 2.3.1.16, 2.3.1.9]. Catalysed by acetyl-CoA C-acetyltransferase (ACAT, atoB, K00626); acetyl-CoA acyltransferase (fadA, fadI, K00632). Genes: human ACAT1, ACAT2; budding yeast ERG10; Arabidopsis AACT1, ACAT2; E. coli atoB, yqeF, fadI, fadA.
* Glutaryl-CoA => Glutaconyl-1-CoA. Reaction R05579: Glutaryl-CoA + Acceptor <=> Glutaconyl-1-CoA + Reduced acceptor [EC 1.3.99.32]. Catalysed by glutaryl-CoA dehydrogenase (non-decarboxylating) (acd, K16173).
* Glutaconyl-1-CoA => Crotonoyl-CoA. Reaction R03028: Glutaconyl-1-CoA <=> Crotonoyl-CoA + CO2 [EC 1.3.8.6, 7.2.4.5]. Catalysed by glutaconyl-CoA decarboxylase subunit alpha (gcdA, K01615); carboxybiotin decarboxylase (madB, oadB, K20509); glutaconyl-CoA/methylmalonyl-CoA decarboxylase subunit gamma (gcdC, mmdC, K23351); glutaconyl-CoA/methylmalonyl-CoA decarboxylase subunit delta (gcdD, mmdD, K23352).
* Benzene => cis-1,2-Dihydrobenzene-1,2-diol. Reaction R03543: Benzene + Oxygen + NADH + H+ <=> cis-1,2-Dihydrobenzene-1,2-diol + NAD+ [EC 1.14.12.3]. Catalysed by benzene/toluene/chlorobenzene dioxygenase subunit alpha (todC1, bedC1, K03268); benzene/toluene/chlorobenzene dioxygenase subunit beta (todC2, bedC2, K16268); benzene/toluene/chlorobenzene dioxygenase ferredoxin component (todB, tcbAc, K18089); benzene/toluene/chlorobenzene dioxygenase ferredoxin reductase component (todA, tcbAd, K18090).
* cis-1,2-Dihydrobenzene-1,2-diol => Catechol. Reaction R00812: cis-1,2-Dihydrobenzene-1,2-diol + NAD+ <=> Catechol + NADH + H+ [EC 1.3.1.19]. Catalysed by cis-1,2-dihydrobenzene-1,2-diol/chlorobenzene dihydrodiol dehydrogenase (todD, tcbB, K16269).
* Benzoate => 4-Hydroxybenzoate. Reaction R01295: Benzoate + [Reduced NADPH---hemoprotein reductase] + Oxygen <=> 4-Hydroxybenzoate + [Oxidized NADPH---hemoprotein reductase] + H2O [EC 1.14.14.92]. Catalysed by benzoate 4-monooxygenase (CYP53A1, K07824).
* 4-Methoxybenzoate => 4-Hydroxybenzoate. Reaction R01306: 4-Methoxybenzoate + Reduced acceptor + Oxygen <=> 4-Hydroxybenzoate + Formaldehyde + Acceptor + H2O [EC 1.14.99.15]. Catalysed by 4-methoxybenzoate monooxygenase (O-demethylating) (CYP199A2, K22553).
* Benzoate => Benzoyl-CoA. Reaction R01422: ATP + Benzoate + CoA <=> AMP + Diphosphate + Benzoyl-CoA [EC 6.2.1.25]. Catalysed by 4-hydroxybenzoate-CoA ligase (hbaA, K04105); benzoate-CoA ligase (badA, K04110).
* Reaction R01427: Benzoate <=> 3-Hydroxybenzoate.
* 3-Hydroxybenzoate => 2,3-Dihydroxybenzoate. Reaction R01508: 3-Hydroxybenzoate + Reduced acceptor + Oxygen <=> 2,3-Dihydroxybenzoate + Acceptor + H2O [EC 1.14.99.23]. Enzyme: 3-hydroxybenzoate 2-monooxygenase.
* 2,3-Dihydroxybenzoate => Catechol. Reaction R00821: 2,3-Dihydroxybenzoate <=> Catechol + CO2 [EC 4.1.1.46]. Catalysed by 2,3-dihydroxybenzoate decarboxylase (DHBD, K14333).
* 2,3-Dihydroxybenzoate => 3-Carboxy-2-hydroxymuconate semialdehyde. Reaction R01507: 2,3-Dihydroxybenzoate + Oxygen <=> 3-Carboxy-2-hydroxymuconate semialdehyde [EC 1.13.11.14]. Catalysed by 2,3-dihydroxy-p-cumate/2,3-dihydroxybenzoate 3,4-dioxygenase (cmtC, dhbA, K10621).
* 3-Carboxy-2-hydroxymuconate semialdehyde => 2-Hydroxymuconate semialdehyde. Reaction R02763: 2-Hydroxymuconate semialdehyde + CO2 <=> 3-Carboxy-2-hydroxymuconate semialdehyde [EC 4.1.1.-]. Catalysed by HCOMODA/2-hydroxy-3-carboxy-muconic semialdehyde decarboxylase (cmtD, dhbB, K10622).
* 3-Hydroxybenzoate => 3,4-Dihydroxybenzoate. Reaction R01628: 3-Hydroxybenzoate + Oxygen + NADPH + H+ <=> 3,4-Dihydroxybenzoate + NADP+ + H2O [EC 1.14.13.23]. Catalysed by 3-hydroxybenzoate 4-monooxygenase (mobA, K19065).
* 3-Hydroxybenzoate => 2,5-Dihydroxybenzoate. Reaction R02589: 3-Hydroxybenzoate + Oxygen + NADH + H+ <=> 2,5-Dihydroxybenzoate + NAD+ + H2O [EC 1.14.13.24]. Catalysed by 3-hydroxybenzoate 6-monooxygenase (nagX, K22270).
* Reaction R03308: 3-Carboxy-2,5-dihydro-5-oxofuran-2-acetate <=> 3-Carboxy-cis,cis-muconate [EC 5.5.1.5]. Catalysed by carboxy-cis,cis-muconate cyclase (CMLE, K14334).
* 2-Hydroxy-2-hydropyrone-4,6-dicarboxylate => 2-Pyrone-4,6-dicarboxylate. Reaction R04278: 2-Hydroxy-2-hydropyrone-4,6-dicarboxylate + NAD+ <=> 2-Pyrone-4,6-dicarboxylate + NADH + H+ [EC 1.1.1.312]. Catalysed by 2-hydroxy-4-carboxymuconate semialdehyde hemiacetal dehydrogenase (ligC, K10219).
* 2-Pyrone-4,6-dicarboxylate => (1E)-4-Oxobut-1-ene-1,2,4-tricarboxylate. Reaction R04277: 2-Pyrone-4,6-dicarboxylate + H2O <=> (1E)-4-Oxobut-1-ene-1,2,4-tricarboxylate [EC 3.1.1.57]. Catalysed by 2-pyrone-4,6-dicarboxylate lactonase (ligI, K10221).
* (1E)-4-Oxobut-1-ene-1,2,4-tricarboxylate => 4-Carboxy-4-hydroxy-2-oxoadipate. Reaction R04478: 4-Carboxy-4-hydroxy-2-oxoadipate <=> (1E)-4-Oxobut-1-ene-1,2,4-tricarboxylate + H2O [EC 4.2.1.83]. Catalysed by 4-oxalmesaconate hydratase (ligJ, K10220); 4-oxalomesaconate hydratase (galB, K16515).
* Reaction R00350: 4-Carboxy-4-hydroxy-2-oxoadipate <=> Oxaloacetate + Pyruvate [EC 4.1.3.17]. Catalysed by 4-hydroxy-4-methyl-2-oxoglutarate aldolase (ligK, galC, K10218).
* Reaction R07839: (1E)-4-Oxobut-1-ene-1,2,4-tricarboxylate <=> (1E,3E)-4-Hydroxybuta-1,3-diene-1,2,4-tricarboxylate [EC 5.3.2.8]. Catalysed by 4-oxalomesaconate tautomerase (galD, K16514).
* 2-Hydroxy-2-hydropyrone-4,6-dicarboxylate => 2-Pyrone-4,6-dicarboxylate. Reaction R04279: 2-Hydroxy-2-hydropyrone-4,6-dicarboxylate + NADP+ <=> 2-Pyrone-4,6-dicarboxylate + NADPH + H+ [EC 1.1.1.312]. Catalysed by 2-hydroxy-4-carboxymuconate semialdehyde hemiacetal dehydrogenase (ligC, K10219).
* Reaction R04489: 2-Hydroxy-2-hydropyrone-4,6-dicarboxylate <=> 4-Carboxy-2-hydroxymuconate semialdehyde.
* 2-Aminobenzenesulfonate => 3-Sulfocatechol. Reaction R05156: 2-Aminobenzenesulfonate + Oxygen + NADH + H+ <=> 3-Sulfocatechol + Ammonia + NAD+ [EC 1.14.12.14]. Catalysed by 2-aminobenzenesulfonate 2,3-dioxygenase subunit alpha (absAa, K15766); 2-aminobenzenesulfonate 2,3-dioxygenase subunit beta (absAb, K15767).
* 3-Sulfocatechol => 2-Hydroxymuconate. Reaction R07795: 3-Sulfocatechol + Oxygen + H2O <=> 2-Hydroxymuconate + Sulfite [EC 1.13.11.2]. Catalysed by catechol 2,3-dioxygenase (dmpB, xylE, K00446); catechol 2,3-dioxygenase (catE, K07104).
* Benzoate => (1R,6S)-1,6-Dihydroxycyclohexa-2,4-diene-1-carboxylate. Reaction R05621: Benzoate + NADH + H+ + Oxygen <=> (1R,6S)-1,6-Dihydroxycyclohexa-2,4-diene-1-carboxylate + NAD+ [EC 1.14.12.10]. Catalysed by benzoate/toluate 1,2-dioxygenase subunit alpha (benA-xylX, K05549); benzoate/toluate 1,2-dioxygenase subunit beta (benB-xylY, K05550); benzoate/toluate 1,2-dioxygenase reductase component (benC-xylZ, K05784).
* (1R,6S)-1,6-Dihydroxycyclohexa-2,4-diene-1-carboxylate => Catechol. Reaction R00813: (1R,6S)-1,6-Dihydroxycyclohexa-2,4-diene-1-carboxylate + NAD+ <=> Catechol + NADH + CO2 + H+ [EC 1.3.1.25]. Catalysed by dihydroxycyclohexadiene carboxylate dehydrogenase (benD-xylL, K05783).
* Benzoate => (1R,6S)-1,6-Dihydroxycyclohexa-2,4-diene-1-carboxylate. Reaction R05622: Benzoate + NADPH + H+ + Oxygen <=> (1R,6S)-1,6-Dihydroxycyclohexa-2,4-diene-1-carboxylate + NADP+ [EC 1.14.12.10]. Catalysed by benzoate/toluate 1,2-dioxygenase subunit alpha (benA-xylX, K05549); benzoate/toluate 1,2-dioxygenase subunit beta (benB-xylY, K05550); benzoate/toluate 1,2-dioxygenase reductase component (benC-xylZ, K05784).
* 2,6-Dihydroxybenzoate => Resorcinol. Reaction R11353: 2,6-Dihydroxybenzoate <=> Resorcinol + CO2 [EC 4.1.1.103]. Catalysed by gamma-resorcylate decarboxylase (graF, K20941).
* Resorcinol => Benzene-1,2,4-triol. Reaction R05249: Resorcinol + Oxygen + NADPH + H+ <=> Benzene-1,2,4-triol + NADP+ + H2O [EC 1.14.13.219]. Catalysed by resorcinol 4-hydroxylase (NADPH) (K20943).
* Resorcinol => Benzene-1,2,4-triol. Reaction R11347: Resorcinol + NADH + H+ + Oxygen <=> Benzene-1,2,4-triol + NAD+ + H2O [EC 1.14.13.220]. Catalysed by resorcinol 4-hydroxylase (NADH) (tsdB, K20944).
* Resorcinol => Benzene-1,2,4-triol. Reaction R11348: Resorcinol + FADH2 + Oxygen <=> Benzene-1,2,4-triol + FAD + H2O [EC 1.14.14.27]. Catalysed by resorcinol 4-hydroxylase (FADH2) (graA, K20942); resorcinol 4-hydroxylase (FADH2) reductase component (graD, K29134).
* cis-4-Hydroxycyclohexane-1-carboxylate => 4-Oxocyclohexanecarboxylate. Reaction R13283: cis-4-Hydroxycyclohexane-1-carboxylate + NAD+ <=> 4-Oxocyclohexanecarboxylate + NADH + H+ [EC 1.1.1.438]. Catalysed by cis-4-hydroxycyclohexanecarboxylate dehydrogenase (chcB2, K27499).

## Modules
* Benzoate degradation, cyclohexanecarboxylic acid =>pimeloyl-CoA (M00540)
* Benzoyl-CoA degradation, benzoyl-CoA => 3-hydroxypimeloyl-CoA (M00541)
* Benzene/toluene degradation, benzene => catechol / toluene => 3-methylcatechol (M00547)
* Benzene degradation, benzene => catechol (M00548)
* Benzoate degradation, benzoate => catechol / methylbenzoate => methylcatechol (M00551)
* Catechol ortho-cleavage, catechol => 3-oxoadipate (M00568)
* Catechol meta-cleavage, catechol => acetyl-CoA / 4-methylcatechol => propanoyl-CoA (M00569)

## Related pathways
* Glycolysis / Gluconeogenesis (map00010)
* Citrate cycle (TCA cycle) (map00020)
* Tyrosine metabolism (map00350)
* Phenylalanine metabolism (map00360)
* Chlorocyclohexane and chlorobenzene degradation (map00361)
* Aminobenzoate degradation (map00627)
* Folate biosynthesis (map00790)

## Cross-references
* UMBBD: benz2 benz abs
* GO: 0043639

## References
* Carmona M et al. Anaerobic catabolism of aromatic compounds: a genetic and genomic view. Microbiol Mol Biol Rev 73:71-133 (2009) doi:10.1128/MMBR.00021-08
* Hara H et al. Characterization of the 4-carboxy-4-hydroxy-2-oxoadipate aldolase gene and operon structure of the protocatechuate 4,5-cleavage pathway genes in Sphingomonas paucimobilis SYK-6. J Bacteriol 185:41-50 (2003) doi:10.1128/JB.185.1.41-50.2003
* Maruyama K et al. Cloning and characterization of the genes encoding enzymes for the protocatechuate meta-degradation pathway of Pseudomonas ochraceae NGJ1. Biosci Biotechnol Biochem 68:1434-41 (2004) doi:10.1271/bbb.68.1434
* Mampel J et al. The oxygenase component of the 2-aminobenzenesulfonate dioxygenase system from Alcaligenes sp. strain O-1. Microbiology 145 ( Pt 11):3255-64 (1999) doi:10.1099/00221287-145-11-3255
* Junker F et al. Oxygenation and spontaneous deamination of 2-aminobenzenesulphonic acid in Alcaligenes sp. strain O-1 with subsequent meta ring cleavage and spontaneous desulphonation to 2-hydroxymuconic acid. Biochem J 300 ( Pt 2):429-36 (1994) PMID:8002948
* Harwood CS and Gibson J. Shedding light on anaerobic benzene ring degradation: a process unique to prokaryotes? J Bacteriol 179:301-9 (1997) PMID:8990279
* Peters F et al. Cyclohexa-1,5-diene-1-carbonyl-coenzyme A (CoA) hydratases of Geobacter metallireducens and Syntrophus aciditrophicus: Evidence for a common benzoyl-CoA degradation pathway in facultative and strict anaerobes. J Bacteriol 189:1055-60 (2007) doi:10.1128/JB.01467-06
* Cowles CE et al. BenR, a XylS homologue, regulates three different pathways of aromatic acid degradation in Pseudomonas putida. J Bacteriol 182:6339-46 (2000) doi:10.1128/JB.182.22.6339-6346.2000
* Smith MA et al. Genes for chlorogenate and hydroxycinnamate catabolism (hca) are linked to functionally related genes in the dca-pca-qui-pob-hca chromosomal cluster of Acinetobacter sp. strain ADP1. Appl Environ Microbiol 69:524-32 (2003) doi:10.1128/AEM.69.1.524-532.2003
* Kuntze K et al. 6-Oxocyclohex-1-ene-1-carbonyl-coenzyme A hydrolases from obligately anaerobic bacteria: characterization and identification of its gene as a functional marker for aromatic compounds degrading anaerobes. Environ Microbiol 10:1547-56 (2008) doi:10.1111/j.1462-2920.2008.01570.x
* Pelletier DA and Harwood CS. 2-Hydroxycyclohexanecarboxyl coenzyme A dehydrogenase, an enzyme characteristic of the anaerobic benzoate degradation pathway used by Rhodopseudomonas palustris. J Bacteriol 182:2753-60 (2000) doi:10.1128/JB.182.10.2753-2760.2000
* Elshahed MS et al. Metabolism of benzoate, cyclohex-1-ene carboxylate, and cyclohexane carboxylate by "Syntrophus aciditrophicus" strain SB in syntrophic association with H(2)-using microorganisms. Appl Environ Microbiol 67:1728-38 (2001) doi:10.1128/AEM.67.4.1728-1738.2001
* Nogales J et al. Unravelling the gallic acid degradation pathway in bacteria: the gal cluster from Pseudomonas putida. Mol Microbiol 79:359-74 (2011) doi:10.1111/j.1365-2958.2010.07448.x
* PubMed ids linked to this entry: 10589735, 10781543, 11053377, 11282627, 12486039, 12514037, 15277747, 17122342, 18312395, 19258534, 21219457, 8002948, 8990279
